MNXR119502: reaction in the MetaNetX namespace

Reaction: 2,2-dihydroxyspirilloxanthin (MNXM147703) + 2 an oxidized ferredoxin [iron-sulfur] cluster (MNXM178) + H2O (WATER) = 2-hydroxyspirilloxanthin (MNXM147729) + 2 a reduced ferredoxin [iron-sulfur] cluster (MNXM169) + 2 H(+) (MNXM1) + O2 (MNXM735438)
Mass and charge balanced.
Compounds:
- 2,2-dihydroxyspirilloxanthin (MNXM147703; chebi:91228), C42H60O4, charge 0, SMILES COC(C)(C)C/C=C/C(C)=C/C=C/C(C)=C/C=C/C(C)=C/C=C/C=C(C)/C=C/C=C(C)/C=C/C=C(C)/C=C/C(O)(O)C(C)(C)OC
- an oxidized ferredoxin [iron-sulfur] cluster (MNXM178; metacycM:Oxidized-ferredoxins), Fe2S2*8, charge 2, SMILES [*][*][Fe+3]1([*][*])[S-2][Fe+3]([*][*])([*][*])[S-2]1
- H2O (WATER; mnx:WATER), H2O, charge 0, SMILES [H]O[H]
- 2-hydroxyspirilloxanthin (MNXM147729; chebi:91227), C42H60O3, charge 0, SMILES COC(C)(C)C/C=C/C(C)=C/C=C/C(C)=C/C=C/C(C)=C/C=C/C=C(C)/C=C/C=C(C)/C=C/C=C(C)/C=C/C(O)C(C)(C)OC
- a reduced ferredoxin [iron-sulfur] cluster (MNXM169; metacycM:Reduced-ferredoxins), Fe2S2*8, charge 1, SMILES [*][*][Fe+2]1([*][*])[S-2][Fe+3]([*][*])([*][*])[S-2]1
- H(+) (MNXM1; mnx:PROTON), H, charge 1, SMILES [H+]
- O2 (MNXM735438; chebi:15379), O2, charge 0, SMILES O=O

The same reaction in each source database:
- MetaCyc RXN-15627: 2-hydroxyspirilloxanthin + dioxygen + 2 a reduced ferredoxin [iron-sulfur] cluster + 2 H+ => 2,2-dihydroxyspirilloxanthin + H2O + 2 an oxidized ferredoxin [iron-sulfur] cluster
